arachidonyl dopamine
Bos taurus, Comparative Toxicogenomics Database, MeSH C474941

Arachidonyl dopamine binds to protein:
- TRPV1 (PMID 12569099)
